# Terpenoid Backbone Biosynthesis (SMP0121210, PW122504)

Organism: Arabidopsis thaliana
Category: Metabolite Pathway / Metabolic

## Description
Terpenoids are a class of organic compounds made up of 5 carbon isoprene units. There are two pathways, melvalonate and MEP/DOXP, that synthesize the terpenoid backbone components. Both of these create isopentenyl pyrophosphate, which may then react using isopentenyl diphosphate isomerase in the chloroplast to form dimethylallylprophosphate. This molecule is also produced by the MEP/DOXP pathway. Isopentenyl pyrophosphate and dimethylallylprophosphate can react with geranylphosphate synthase in the mitochondrion to form geranyl-pyrophosphate, the main compound used in monoterpenoid biosynthesis. Geranyl-pyrophosphate may also react again with isopentenyl pyrophosphate using solanesyl diphosphate synthase 2 in the chloroplast to form solanesyl pyrophosphate, a potential end product of this pathway. Alternately, they can react with (2E,6E)-farnesyl diphosphate synthase, also in the mitochondrion, to form farnesyl phosphate. Farnesyl pyrophosphate may then be used as the main precursor in the sesquiterpenoid and triterpenoid biosynthesis pathways. It may also react with geranylgeranyl pyrophosphate 6 in the mitochondrion to form geranylgeranyl pyrophosphate. Geranylgeranyl pyrophosphate can react with isopentenyl pyrophosphate, catalyzed by solanesyl diphosphate syntahse 2, again in the chloroplast, to form solanesyl pyrophosphate. Aside this reaction, it can be converted by geranylgeranyl dehydrogenase in the chloroplast to form phytyl pyrophosphate, another end product of this pathway. Farnesyl pyrophosphate can additionally react using an undecaprenyl pyrophosphate synthetase family protein as a catalyst in order to form dehydrolichol pyrophosphate, or with the protein farnesyltransferase complex, which will add a protein-cysteine to the farnesyl pyrophosphate, which in turn loses its pyrophosphate group. The S-farnesyl protein then reacts with either CAAX prenyl protease 1 or 2 in the endoplasmic reticulum membrane to form protein C-terminal S-farnesyl-L-cysteine. This complex then reacts using protein-S-isoprenylcysteine O-methyltransferase B, still in the endoplasmic reticulum membrane, to form protein-C-terminal S-farnesyl-L-cysteine methyl ester. This reaction may be reversed by isoprenylcysteine alpha-carbonyl methylesterase, yet again in the endoplasmic reticulum membrane. Alternately, through an as of yet unknown reaction, the protein may be removed, as well as several other structure changes, leaving farnesylcysteine. In the lysosome, farnesylcysteine can be catalyzed by farnesylcysteine to remove the cysteine group, leaving behind farnesal. Then, a NAD-binding Rossman-fold superfamily protein can catalyze its transformation into farnesol. Finally, within the chloroplast, farnesol can be catalyzed by farnesol kinase to form farnesyl phosphate, the final product of this pathway.

## Proteins
geranylpyrophosphate synthase (GPS1, Q5HZ00); isopentenyl diphosphate isomerase (IPP1, Q38929); (2E,6E)-farnesyl diphosphate synthase (FPS1, Q09152); a Protein-cysteine; geranylgeranyl dehydrogenase (AT1G74470, Q9CA67); Peptide; Protein farnesyltransferase/geranylgeranyltransferase type-1 subunit alpha (FTA, Q9LX33); Solanesyl diphosphate synthase 2, chloroplastic (SPS2, Q76FS5); Undecaprenyl pyrophosphate synthetase family protein (LEW1, Q8H0V2); Geranylgeranyl pyrophosphate synthase 6, mitochondrial (GGPP6, O22043); Farnesylcysteine lyase (FCLY, P57681); NAD(P)-binding Rossmann-fold superfamily protein (FLDH, B3H6K6); Farnesol kinase, chloroplastic (FOLK, Q67ZM7); CAAX prenyl protease 2 (FACE2, Q8GW19); Protein-S-isoprenylcysteine O-methyltransferase A (STE14A, Q9FMW9); Protein-S-isoprenylcysteine O-methyltransferase B (ATSTE14B, Q93W54); Isoprenylcysteine alpha-carbonyl methylesterase ICME (PCME, Q94AS5); Protein farnesyltransferase subunit beta (ERA1, Q38920); CAAX prenyl protease 1 homolog (ATSTE24, Q8RX88)

## Metabolites
2-trans,6-trans-Farnesal; CDP; Cytidine triphosphate; Dehydrodolichol pyrophosphate; Dimethylallylpyrophosphate; Farnesol; Farnesyl phosphate; Farnesyl pyrophosphate; Farnesylcysteine; Geranyl-PP; Geranylgeranyl-PP; Hydrogen Ion; Hydrogen peroxide; Isopentenyl pyrophosphate; L-Cysteine; Methanol; NAD; NADH; NADP; NADPH; Oxygen; Phytyl pyrophosphate; Protein C-terminal S-farnesyl-L-cysteine; Protein C-terminal S-farnesyl-L-cysteine methyl ester; Pyrophosphate; S-Adenosylhomocysteine; S-Adenosylmethionine; S-Farnesyl protein; Solanesyl pyrophosphate; Water

## Reactions and transport
1. Isopentenyl pyrophosphate <=> Dimethylallylpyrophosphate; catalyst: isopentenyl diphosphate isomerase (IPP1); EC 5.3.3.2; in Chloroplast
2. Dimethylallylpyrophosphate + Isopentenyl pyrophosphate <=> Pyrophosphate + Geranyl-PP; catalyst: geranylpyrophosphate synthase (GPS1); EC 2.5.1.1; in Mitochondrion
3. 7 Isopentenyl pyrophosphate + Geranyl-PP => Solanesyl pyrophosphate + 7 Pyrophosphate; catalyst: Solanesyl diphosphate synthase 2, chloroplastic (SPS2); EC 2.5.1.85; in Chloroplast
4. Geranyl-PP + Isopentenyl pyrophosphate => Pyrophosphate + Farnesyl pyrophosphate; catalyst: (2E,6E)-farnesyl diphosphate synthase (FPS1); EC 2.5.1.10; in Mitochondrion
5. a Protein-cysteine + Farnesyl pyrophosphate => S-Farnesyl protein + Pyrophosphate; catalyst: Protein farnesyltransferase (FTA, ERA1); EC 2.5.1.58,2.5.1.59
6. Water + S-Farnesyl protein => Peptide + Protein C-terminal S-farnesyl-L-cysteine; catalyst: CAAX prenyl protease 2 (FACE2), CAAX prenyl protease 1 homolog (ATSTE24); EC 3.4.22.-; in Endoplasmic Reticulum Membrane
7. S-Adenosylmethionine + Protein C-terminal S-farnesyl-L-cysteine => S-Adenosylhomocysteine + Protein C-terminal S-farnesyl-L-cysteine methyl ester; catalyst: Farnesyl cysteine C-terminal methyltransferase (STE14A, ATSTE14B); EC 2.1.1.100; in Endoplasmic Reticulum Membrane
8. Protein C-terminal S-farnesyl-L-cysteine methyl ester => Farnesylcysteine; EC 5.4.99.-
9. Farnesylcysteine + Water + Oxygen => 2-trans,6-trans-Farnesal + Hydrogen peroxide + L-Cysteine; catalyst: Farnesylcysteine lyase (FCLY); EC 1.8.3.6; in Lysosome
10. NADH + 2-trans,6-trans-Farnesal + Hydrogen Ion <=> Farnesol + NAD; catalyst: NAD(P)-binding Rossmann-fold superfamily protein (FLDH)
11. Cytidine triphosphate + Farnesol => CDP + Farnesyl phosphate; catalyst: Farnesol kinase, chloroplastic (FOLK); EC 2.7.1.216; in Chloroplast
12. Water + Protein C-terminal S-farnesyl-L-cysteine methyl ester => Methanol + Protein C-terminal S-farnesyl-L-cysteine; catalyst: Isoprenylcysteine alpha-carbonyl methylesterase ICME (PCME); EC 3.1.1.n2; in Endoplasmic Reticulum Membrane
13. Farnesyl pyrophosphate + Isopentenyl pyrophosphate => Dehydrodolichol pyrophosphate + Pyrophosphate; catalyst: Undecaprenyl pyrophosphate synthetase family protein (LEW1)
14. Farnesyl pyrophosphate + Isopentenyl pyrophosphate => Geranylgeranyl-PP + Pyrophosphate; catalyst: Geranylgeranyl pyrophosphate synthase 6, mitochondrial (GGPP6); in Mitochondrion
15. Geranylgeranyl-PP + 3 Hydrogen Ion + 3 NADPH => 3 NADP + Phytyl pyrophosphate; catalyst: geranylgeranyl dehydrogenase (AT1G74470); in Chloroplast
16. Geranylgeranyl-PP + 5 Isopentenyl pyrophosphate => Solanesyl pyrophosphate + 5 Pyrophosphate; catalyst: Solanesyl diphosphate synthase 2, chloroplastic (SPS2); EC 2.5.1.85; in Chloroplast

## Linked pathways
MEP/DOXP Pathway (SMP0121208) via Dimethylallylpyrophosphate, Isopentenyl pyrophosphate; Mevalonate Pathway (SMP0121209) via Isopentenyl pyrophosphate; Sesquiterpenoid Biosynthesis (SMP0121205) via Farnesyl pyrophosphate; Triterpenoid Biosynthesis (SMP0121207) via Farnesyl pyrophosphate; Monoterpenoid Biosynthesis (SMP0014204) via Geranyl-PP

## References
PMID 12777052, PMID 16262699, PMID 9858571, PMID 24375100, PMID 9484444, PMID 9330910, PMID 27862469, PMID 11069698, PMID 15653808, PMID 10617197, PMID 9182568, PMID 10048488, PMID 15784989